# SLC1A5 (solute carrier family 1 member 5)

Organism: Homo sapiens
Source: PhosphoSitePlus regulatory sites

Modified sites with a known effect (2):
- S493 phosphorylation: VDRTESRsTEPELIQ | function: protein stabilization | process: carcinogenesis, induced; cell growth, induced | PMID 37658192
- S539 phosphorylation: TVASEKEsVM_____ | function: protein stabilization | process: carcinogenesis, induced; cell growth, induced | PMID 37658192

Protein type: Membrane protein, integral; Membrane protein, multi-pass; Transporter; Transporter, SLC family
UniProt: Q15758
